# Ceralasertib (JAN/USAN/INN)
KEGG drug D11787

Properties:
Formula: C20H24N6O2S
Exact mass: 412.1681
Mol weight: 412.51

Efficacy:
Antineoplastic, Serine/threonine kinase inhibitor

Targets:
ATR

Pathways of the targets:
Cell cycle (hsa04110)
p53 signaling pathway (hsa04115)
Cellular senescence (hsa04218)

Classification:
Target-based classification of drugs > Protein kinases > Serine/threonine kinases > Other > ATR

Cross-references:
CAS: 1352226-88-0
PubChem: 405226653
